hypothetical protein (PA2091)

Organism: Pseudomonas aeruginosa PAO1
Location: Cytoplasmic Membrane
General function: transmembrane transport